# CASP8AP2 (caspase 8 associated protein 2)

Organism: Homo sapiens
Source: PhosphoSitePlus regulatory sites

Modified sites with a known effect (1):
- K1813 sumoylation: EVKKDELkSEPGSNC | process: transcription, induced | note: K1813R mutant coexpressed with SENP1 | PMID 19615980

Protein type: Apoptosis; Nuclear receptor co-regulator
UniProt: Q9UKL3
